4-Aminoanhydrochlortetracycline (cpd19565) in ModelSEED biochemistry

formula C20H17ClN2O7, charge 0, mass 432.0; SMILES Cc1c2c(c(O)c3c(O)ccc(Cl)c13)C(=O)[C@]1(O)C(=O)C(C(N)=O)=C([O-])[C@@H]([NH3+])[C@@H]1C2; InChIKey KMAMVYDEYKZRFY-LLVYKECFSA-N

Synonyms: 4-Aminoanhydro-7-chlorotetracycline

KEGG C18299

Consumed in:
- 4-Aminoanhydrochlortetracycline => 4-Dedimethylamine-4-oxo-anhydro-7-Cl-tetracycline (rxn16061)
- 2 S-Adenosyl-L-methionine + 4-Aminoanhydrochlortetracycline <=> 2 S-Adenosyl-homocysteine + 2 H+ + Anhydrochlortetracycline (rxn16062, EC 2.1.1.-)